OptFlux repository model iCyj826: (aminomethyl)phosphonate degradation
Organism: an organism that the file does not name
1 reaction and 1 gene.
The model file names no subsystems; reactions are grouped by the subsystem or pathway that their identifiers have in BiGG, VMH, KEGG or MetaCyc, so a group may be only a fragment of its pathway.

reaction | equation | compartment | EC | gene rule | PMID
rxn00001: Pyrophosphate phosphohydrolase | H2O + PPi => H+ + 2 Phosphate | cytosol | 3.6.1.1 | Cyan7822_5485 | -